Source: MetaCyc pathway diagram

Processes:
1. D-glucopyranose 6-phosphate <=> F6P
   catalysed by: Pgi (inhibited by D-gluconate 6-phosphate, phosphoenolpyruvate); PgiA (inhibited by α-D-mannopyranose 6-phosphate, β-D-fructofuranose 1-phosphate, β-D-fructose 1,6-bisphosphate); cytosolic glucose-6-phosphate isomerase [cytoplasm]; FruI; Pgi; Pgi (inhibited by D-gluconate 6-phosphate); SA-36; PHI [amyloplast] (inhibited by Hg2+ [amyloplast], Sr2+ [amyloplast], D-ribose 5-phosphate [amyloplast], D-gluconate 6-phosphate [amyloplast], Ni2+ [amyloplast], Zn2+ [amyloplast], D-ribulose 5-phosphate [amyloplast], Cd2+ [amyloplast]); glucose-6-phosphate isomerase; plastidic phosphoglucose isomerase [plastid]
2. F6P <=> D-mannopyranose 6-phosphate
   catalysed by: phosphomannose isomerase; AlgA (needs or is activated by Mn2+, Ni2+, Co2+, Mg2+) (inhibited by L-dithiothreitol); GDP-D-mannose pyrophosphorylase / phosphomannose isomerase; ManA (needs or is activated by Zn2+) (inhibited by 5-phospho-D-arabinonohydroxamate); PMI [cytoplasm] (inhibited by D-mannonate 6-phosphate [cytoplasm], D-erythrose 4-phosphate [cytoplasm], 2-deoxy-6-phospho-D-gluconate [cytoplasm], D-mannitol 1-phosphate [cytoplasm])
3. D-mannopyranose 6-phosphate <=> α-D-mannose 1-phosphate
   catalysed by: phosphomannose mutase; ManB; AlgC; phosphomannomutase; phosphomannomutase (needs or is activated by α-glucose 1,6-bisphosphate); CpsG
4. α-D-mannose 1-phosphate + GTP + H+ => GDP-α-D-mannose + diphosphate
   catalysed by: GDP-D-mannose pyrophosphorylase / phosphomannose isomerase; GDP-D-mannose pyrophosphorylase; mannose-1-phosphate-guanyltransferase; CpsB; AlgA (needs or is activated by Mn2+, Mg2+) (inhibited by L-dithiothreitol); GDP-D-glucose pyrophosphorylase / GDP-D-mannose pyrophosphorylase (GDP-mannose pyrophosphorylase α subunit, GDP-mannose pyrophosphorylase β subunit) (needs or is activated by Mg2+)

Pathway name: GDP-mannose biosynthesis

Identifier: PWY-5659
